Reaction: UDP-glucose:betanidin 6-O-beta-D-glucosyltransferase
KEGG reaction R08830

[Equation]
Betanidin + UDP-glucose <=> Gomphrenin-I + UDP

[Compounds]
* UDP (C00015, C9H14N2O12P2)
* UDP-glucose (C00029, C15H24N2O17P2)
* Betanidin (C08539, C18H16N2O8)
* Gomphrenin-I (C08544, C24H26N2O13)

[Substrate-product pairs]
* UDP / UDP-glucose (RC00005)
* Betanidin / Gomphrenin-I (RC00171)

[Pathways]
* Betalain biosynthesis (map00965)
* Biosynthesis of secondary metabolites (map01110)

[Enzymes]
* (EC 2.4.1.-)

[Orthologs]
* betanidin 6-O-glucosyltransferase (K15775)
